Organism: Pseudomonas aeruginosa PAO1
Location: Cytoplasmic
General function: response to oxidative stress, oxidation-reduction process
Specific function: catalase activity, heme binding

Protein: hypothetical protein (PA1940)